# Propionibacterium acnes infection
KEGG disease H01446
Category: Bacterial infectious disease

The anaerobic Gram-positive bacterium Propionibacterium acnes which forms part of the normal resident human microbiota of the skin, oral cavity, and gastrointestinal and genitourinary tracts. The organism is an opportunistic pathogen most widely known for its association with acne vulgaris but it also causes bacterial keratitis and endophthalmitis after ophthalmic surgery, and is increasingly recognized as a significant cause of medical device-related infections.

[Pathogens]
* Propionibacterium acnes

[Parent group]
* Anaerobic infection

[Classification]
* Human diseases in ICD-11 classification > 01 Certain infectious or parasitic diseases > Other bacterial diseases > 1C4Y  Other specified bacterial diseases
* Human diseases in ICD-11 classification > 14 Diseases of the skin > Skin disorders involving certain specific body regions > Skin disorders involving the head and neck > EG30  Skin disorders localised to the scalp
* Genome-based classification of infectious diseases > Bacterial infections > Infections caused by actinobacteria

[Comment]
* See also H01445 Acne vulgaris.

[Cross-references]
* ICD-11: 1C4Y EG30.0

[References]
* Bruggemann H et al. The complete genome sequence of Propionibacterium acnes, a commensal of human skin. Science 305:671-3 (2004) doi:10.1126/science.1100330
* McDowell A et al. A novel multilocus sequence typing scheme for the opportunistic pathogen Propionibacterium acnes and characterization of type I cell surface-associated antigens. Microbiology 157:1990-2003 (2011) doi:10.1099/mic.0.049676-0
* Voros A et al. Complete genome sequences of three Propionibacterium acnes isolates from the type IA(2) cluster. J Bacteriol 194:1621-2 (2012) doi:10.1128/JB.06758-11
